RRN7 (SGD:S000003562)
Organism: Saccharomyces cerevisiae S288C
Type: Gene Ontology causal activity model

Annotated activities:
- RRN7 has RNA polymerase I core promoter sequence-specific DNA binding [direct assay: PMID 18451108]
- RRN7 has TBP-class protein binding [direct assay: PMID 8702872]
- RRN7 has TBP-class protein binding; input SPT15 [physical interaction: PMID 8702872]
- RRN7 acts in nucleolar large rRNA transcription by RNA polymerase I [direct assay: PMID 7958901]
- RRN7 has zinc ion binding [automatically integrated combinatorial: PMID 30358795]
Other statements:
- RRN7 (located in nucleolus) [direct assay: PMID 22362748]
- RRN7 (part of RNA polymerase I core factor complex) [direct assay: PMID 8702872]